Regulated entity: PDHX
Type: protein
Organism: Homo sapiens
Identifier: O00330
Protein name: Pyruvate dehydrogenase protein X component, mitochondrial

Curated causal relations that act on it:
FOXO1 (Forkhead box protein O1) represses the expression of PDHX by transcriptional regulation.
  Evidence (PMID 12488434; Homo sapiens): Our genetic analysis indicates that Foxo1 is an effector of Irs2 signaling in pancreatic β cells. Foxo1 inactivation leads to increased Pdx1 expression and β cell proliferation. Since Foxo1 is expressed in a subset of cells embedded within pancreatic ducts, we propose that, in quiescent duct-associated cells that are not committed to a β cell fate, Foxo1 acts as a transcriptional brake on Pdx1. We propose the following mechanism of Foxo1 regulation: small quantities of insulin are released in the pancreatic duct (31), where they activate signaling (32) in the Foxo1-positive duct cell subset, leading to Foxo1 nuclear exclusion and Pdx1 expression.